Pathway figure: Regulation of chromosome replication by S-phase checkpoint response in budding yeast (see text for details)
Paper: Surviving chromosome replication: the many roles of the S-phase checkpoint pathway. Karim Labib, et al. Philos Trans R Soc Lond B Biol Sci. 2011 Dec 27;366(1584):3554-3561. PMC3203454, F1
Possible Homo sapiens genes, matched automatically to the figure's text: RFX1, PEX2, EXO1, DBF4

Caption: Regulation of chromosome replication by S-phase checkpoint response in budding yeast (see text for details). Dotted lines indicate minor functions, and question marks denote putative roles that are not well established. For the sake of simplicity, the regulation of mitosis by checkpoint kinases has been omitted.
